Possible Homo sapiens genes, matched automatically to the figure's text: FGF2, MYB, NME3, VIM, CREB3L1, CDKN2A, ID1, REST, UCHL1, EGFR, ACHE, APP, PRKCE, YWHAZ, RACK1, HSPA5, NGB, AKT1, SHC3, EWSR1

Caption: Upstream regulators and signaling cascades linked to the hNgb protein interactors in a non-stress condition. (a) The top predicted upstream regulators of hNgb-linked pathways: nucleoside diphosphate kinase 3 (NME3), fibroblast growth factor 2 (FGF2), cyclic AMP-responsive element-binding protein 3-like protein 1 (CREB3L1), transforming growth factor-alpha (TGFA), DNA-binding protein inhibitor ID-1 (ID1), transcriptional activator Myb (MYB), RE1-silencing transcription factor (REST), insulin-like growth factor I (IGF1), and epidermal growth factor receptor (EGFR). (b) The ‘cell death and survival, cellular development, cellular growth, and proliferation’ pathway network shows the highest connectivity with hNgb-protein interactions. The latter are indicated as green in the figure. (c) Vimentin does not only interact with hNgb but has been identified as the hNgb-interactor with the highest number of predicted connections itself. These provide an indirect link with/influence on hNgb functions.
Paper: Connecting the Dots in the Neuroglobin-Protein Interaction Network of an Unstressed and Ferroptotic Cell Death Neuroblastoma Model. Zoë P. Van Acker, et al. Cells. 2019 Aug;8(8):873. PMC6721670, Figure 6
Pathway figure: Upstream regulators and signaling cascades linked to the hNgb protein interactors in a non-stress condition
